Pathway figure: APAP-sensitive proteins related to protein synthesis
Paper: Acetaminophen-induced S-nitrosylation and S-sulfenylation signalling in 3D cultured hepatocarcinoma cell spheroids †Electronic supplementary information (ESI) available: Supplementary data in the form of a pdf file and an Excel table are available free of charge at the publisher's site. ‘Supplementary Figures.pdf’ contains additional figures and detailed figure descriptions. Supplementary Table S1.xlsx contains 5 tables presenting detailed protein expression data. Table A – ‘Protein expression’ contains a list of all proteins identified/quantified in label-free proteomics experiments; Table B – ‘IPA analysis’ contains the results of the pathway analysis of differentially regulated proteins under APAP treatment; Table C – ‘SNO/SOH proteome’ contains the list of all unique, iodoTMT-containing peptides quantified in min. 2 biological replicates. Table D – ‘RedoxDB + dbSNO’ is a summary of the comparative analysis of all identified SNO/SOH proteins and sites with information deposited in publicly available repositories of cysteine modifications – RedoxDB and dbSNO. Table E – ‘_extended’ is an extended version of  from the main manuscript. See DOI: 10.1039/c5tx00469a . Katarzyna Wojdyla, et al. Toxicol Res (Camb). 2016 May 1;5(3):905-920. PMC6072433, Fig. 4
Candidate Homo sapiens genes, from OCR of the figure and alias matching: EEF2, CACYBP, SKP1, RPS3, CTNNB1, MT-TA, EIF3B, CAND1, RPS11, RPL4, HNRNPU, RPL12, GLUL, JAG1, MAPK3, CLDN1, CCT2, TMED7, SEC13

Caption: APAP-sensitive proteins related to protein synthesis (a). Proteins with cysteine SNO/SOH levels changed significantly between APAP treatment and control were used to map out the pathway based on manual inspection of UniProt annotations. Proteins are represented by their respective gene names. Changes in cysteine oxidations are marked with arrows. N – S-nitrosylation, S – S-sulfenylation, ↑ – min. 1.5-fold increase in abundance, ↓ – min. 1.5 decrease in abundance. I and G are abbreviations of amino acids, isoleucine and glycine respectively. The corresponding data on protein expression and SNO/SOH modification levels are provided in ESI Table S1. APAP-sensitive proteins from the canonical Wnt/β-catenin signalling pathway (b). Proteins with cysteine SNO/SOH levels changed significantly between APAP treatment and control were used to map out the pathway based on manual inspection of UniProt annotations. Proteins are represented by their gene names. Changes in cysteine oxidations are marked with arrows. N – S-nitrosylation, S – S-sulfenylation, ↑ – min. 1.5-fold increase in abundance, ↓ – min. 1.5 decrease in abundance. Alternative routes of Wnt/β-catenin signal transduction are marked with dashed arrows. Protein names marked with arrows indicate proteins up (↑) or down (↓) regulated under APAP treatment. SCF – Skp, cullin, F-box containing complex (multiprotein E3 ubiquitin ligase complex); Ub – ubiquitination; PAF1C – RNA Polymerase-associated factor 1 complex. The corresponding data on protein expression and SNO/SOH modification levels are provided in ESI Table S1. .
